itaconic acid biosynthetic gene cluster (FunBGCs FBGC00097)

Organism: Ustilago maydis MB215
Core enzymes: none

Genes, in cluster order
- CYP3 (UMAG_05074; ALS30800.1): cytochrome P450 monooxygenase CYP3
- RDO1 (UMAG_12299; ALS30794.1): glyoxalase domain-containing protein RDO1
- TAD1 (UMAG_05076; ALS30796.1): trans-aconitate decarboxylase TAD1
- ITP1 (UMAG_11777; ALS30797.1): major facilitator superfamily transporter ITP1
- ADI1 (UMAG_11778; ALS30798.1): aconitate-delta-isomerase ADI1
- MTT1 (UMAG_05079; ALS30799.1): tricarboxylate transporter MTT1
- RIA1 (UMAG_05080; ALS30795.1): transcription factor RIA1

References: PMID 26639528, doi:10.1111/1751-7915.12329